Cisplatin (part 16 of 34)
Homo sapiens, Comparative Toxicogenomics Database, MeSH D002945

- [Cisplatin co-treated with jinfukang] results in increased expression of MINDY1 mRNA (PMID 27392435)
- [Cisplatin co-treated with jinfukang] results in increased expression of MINK1 mRNA (PMID 27392435)
- Cisplatin inhibits the reaction [Piroxicam results in increased expression of MINK1 mRNA] (PMID 21858171)
- [Cisplatin co-treated with jinfukang] results in decreased expression of MIPOL1 mRNA (PMID 27392435)
- [Cisplatin co-treated with jinfukang] results in decreased expression of MIR100HG mRNA (PMID 27392435)
- MIR10A promoter affects the susceptibility to Cisplatin (PMID 20099276)
- MIR10B promoter affects the susceptibility to Cisplatin (PMID 20099276)
- [Cisplatin co-treated with jinfukang] results in decreased expression of MIR1204 mRNA (PMID 27392435)
- MIR1246 mRNA results in decreased susceptibility to Cisplatin (PMID 35894553)
- MIR126 promoter affects the susceptibility to Cisplatin (PMID 20099276)
- [Cisplatin co-treated with jinfukang] results in decreased expression of MIR1260B mRNA (PMID 27392435)
- MIR127 promoter affects the susceptibility to Cisplatin (PMID 20099276)
- [Cisplatin co-treated with jinfukang] results in increased expression of MIR1282 mRNA (PMID 27392435)
- [Cisplatin co-treated with jinfukang] results in decreased expression of MIR1287 mRNA (PMID 27392435)
- MIR132 promoter affects the susceptibility to Cisplatin (PMID 20099276)
- MIR133B mRNA results in increased susceptibility to Cisplatin (PMID 32052927)
- [Cisplatin co-treated with jinfukang] results in decreased expression of MIR137HG mRNA (PMID 27392435)
- MIR138-1 results in increased susceptibility to Cisplatin (PMID 21693595)
- MIR141 promoter affects the susceptibility to Cisplatin (PMID 20099276)
- MIR141 results in decreased susceptibility to Cisplatin (PMID 21289630)
- MIR146A promoter affects the susceptibility to Cisplatin (PMID 20099276)
- [Cisplatin co-treated with jinfukang] results in decreased expression of MIR17HG mRNA (PMID 27392435)
- [Cisplatin co-treated with jinfukang] results in decreased expression of MIR181A1HG mRNA (PMID 27392435)
- [Cisplatin co-treated with jinfukang] results in decreased expression of MIR181A2HG mRNA (PMID 27392435)
- MIR200B promoter affects the susceptibility to Cisplatin (PMID 20099276)
- MIR200C promoter affects the susceptibility to Cisplatin (PMID 20099276)
- MIR200C results in decreased susceptibility to Cisplatin (PMID 21248297)
- MIR205 mRNA promotes the reaction [MIR342 mRNA results in increased susceptibility to Cisplatin] (PMID 29464002)
- MIR205 mRNA results in increased susceptibility to Cisplatin (PMID 29464002)
- MIR205 promoter affects the susceptibility to Cisplatin (PMID 20099276)
- MIR342 mRNA promotes the reaction [MIR205 mRNA results in increased susceptibility to Cisplatin] (PMID 29464002)
- MIR206 promoter affects the susceptibility to Cisplatin (PMID 20099276)
- MIR20A mRNA affects the susceptibility to Cisplatin (PMID 34990753)
- 2-(4-morpholinyl)-8-phenyl-4H-1-benzopyran-4-one inhibits the reaction [MIR21 mRNA results in decreased susceptibility to Cisplatin] (PMID 23466500)
- MIR21 mRNA results in decreased susceptibility to Cisplatin (PMID 23466500)
- [MIR21 mRNA results in decreased susceptibility to Cisplatin] which results in decreased expression of PTEN mRNA (PMID 23466500)
- [MIR21 mRNA results in decreased susceptibility to Cisplatin] which results in decreased expression of PTEN protein (PMID 23466500)
- MIR214 promoter affects the susceptibility to Cisplatin (PMID 20099276)
- MIR221 promoter affects the susceptibility to Cisplatin (PMID 20099276)
- MIR222 promoter affects the susceptibility to Cisplatin (PMID 20099276)
- [Cisplatin co-treated with jinfukang] results in decreased expression of MIR22HG mRNA (PMID 27392435)
- Cisplatin results in increased stability of and results in increased expression of MIR22HG mRNA (PMID 24036268)
- MIR24-2 results in increased susceptibility to Cisplatin (PMID 21463514)
- [Cisplatin co-treated with jinfukang] results in increased expression of MIR25 mRNA (PMID 27392435)
- MIR29A promoter affects the susceptibility to Cisplatin (PMID 20099276)
- MIR342 mRNA results in increased susceptibility to Cisplatin (PMID 29464002)
- MIR342 promoter affects the susceptibility to Cisplatin (PMID 20099276)
- MIR345 promoter affects the susceptibility to Cisplatin (PMID 20099276)
- MIR375 promotes the reaction [Cisplatin results in decreased expression of SLC7A11 mRNA] (PMID 37987512)
- MIR375 promotes the reaction [Cisplatin results in decreased expression of SLC7A11 protein] (PMID 37987512)
- MIR376C results in decreased susceptibility to Cisplatin (PMID 21224400)
- [Cisplatin co-treated with jinfukang] results in decreased expression of MIR3936 mRNA (PMID 27392435)
- [Cisplatin co-treated with jinfukang] results in increased expression of MIR4273 mRNA (PMID 27392435)
- MIR429 promoter affects the susceptibility to Cisplatin (PMID 20099276)
- [Cisplatin co-treated with jinfukang] results in decreased expression of MIR4321 mRNA (PMID 27392435)
- [Cisplatin co-treated with jinfukang] results in decreased expression of MIR4435-2HG mRNA (PMID 27392435)
- [Cisplatin co-treated with jinfukang] results in increased expression of MIR4458HG mRNA (PMID 27392435)
- [Cisplatin co-treated with jinfukang] results in decreased expression of MIR4492 mRNA (PMID 27392435)
- [Cisplatin co-treated with jinfukang] results in increased expression of MIR4664 mRNA (PMID 27392435)
- MIR489 promoter affects the susceptibility to Cisplatin (PMID 20099276)
- MIR491 mRNA results in decreased susceptibility to Cisplatin (PMID 27994509)
- MIR495 mRNA results in increased uptake of and results in increased susceptibility to Cisplatin (PMID 24038379)
- [Cisplatin co-treated with jinfukang] results in decreased expression of MIR503HG mRNA (PMID 27392435)
- MIR622 mRNA results in increased susceptibility to Cisplatin (PMID 20145152)
- MIR625 mRNA results in increased susceptibility to Cisplatin (PMID 34664776)
- [[SNAP47 mRNA alternative form results in decreased expression of MIR625 mRNA] which results in increased expression of WEE1 protein] which results in decreased susceptibility to Cisplatin (PMID 34664776)
- Cisplatin promotes the reaction [TP63 protein modified form results in increased expression of MIR630] (PMID 21274007)
- [Cisplatin results in increased expression of MIR630] which results in decreased expression of YAP1 mRNA (PMID 21274007)
- [Cisplatin results in increased phosphorylation of TP63 protein alternative form] promotes the reaction [TP63 protein modified form binds to MIR630 promoter] (PMID 21274007)
- MIR630 mRNA inhibits the reaction [Cisplatin results in increased phosphorylation of TP53 protein] (PMID 20145152)
- MIR630 mRNA results in decreased susceptibility to Cisplatin (PMID 20145152)
- [Cisplatin co-treated with jinfukang] results in decreased expression of MIR637 mRNA (PMID 27392435)
- [Cisplatin co-treated with jinfukang] results in decreased expression of MIR939 mRNA (PMID 27392435)
- MIR98 mRNA affects the uptake of Cisplatin (PMID 27270317)
- [MIR98 mRNA affects the uptake of Cisplatin] which affects the abundance of cisplatin-DNA adduct (PMID 27270317)
- MIR99A mRNA results in decreased susceptibility to Cisplatin (PMID 27994509)
- Cisplatin promotes the reaction [Piroxicam results in decreased expression of MIS18A mRNA] (PMID 21858171)
- [Cisplatin co-treated with jinfukang] results in increased expression of MISP3 mRNA (PMID 27392435)
- [Cisplatin co-treated with jinfukang] results in decreased expression of MITF mRNA (PMID 27392435)
- [Cisplatin co-treated with jinfukang] results in decreased expression of MIX23 mRNA (PMID 27392435)
- [Cisplatin co-treated with Quercetin] results in decreased expression of MKI67 protein (PMID 16082193)
- Cisplatin promotes the reaction [selenocystine results in decreased expression of MKI67 protein] (PMID 39461470)
- selenocystine promotes the reaction [Cisplatin results in decreased expression of MKI67 protein] (PMID 39461470)
- [Cisplatin co-treated with jinfukang] results in decreased expression of MKI67IP mRNA (PMID 27392435)
- [Cisplatin co-treated with Quercetin] results in decreased expression of MKNK1 mRNA (PMID 27514524)
- [Cisplatin co-treated with jinfukang] results in increased expression of MLF2 mRNA (PMID 27392435)
- [Estradiol results in increased expression of MLH1 mRNA] which results in increased susceptibility to Cisplatin (PMID 28323900)
- [Cisplatin co-treated with jinfukang] results in increased expression of MLPH mRNA (PMID 27392435)
- [Cisplatin co-treated with jinfukang] results in increased expression of MLXIPL mRNA (PMID 27392435)
- [Cisplatin co-treated with jinfukang] results in increased expression of MMAB mRNA (PMID 27392435)
- 6-hydroxy-2,5,7,8-tetramethylchroman-2-carboxylic acid inhibits the reaction [Cisplatin results in increased expression of MMP1 protein] (PMID 37497868)
- [Cisplatin co-treated with Paclitaxel] results in decreased expression of MMP1 mRNA (PMID 20705681)
- PPARGC1A protein affects the reaction [SRT1720 inhibits the reaction [Cisplatin results in increased expression of MMP1 protein]] (PMID 37497868)
- SRT1720 inhibits the reaction [Cisplatin results in increased expression of MMP1 protein] (PMID 37497868)
- [Cisplatin co-treated with Paclitaxel] results in decreased expression of MMP10 mRNA (PMID 20705681)
- 6-hydroxy-2,5,7,8-tetramethylchroman-2-carboxylic acid inhibits the reaction [Cisplatin results in increased expression of MMP13 protein] (PMID 37497868)
- PPARGC1A protein affects the reaction [SRT1720 inhibits the reaction [Cisplatin results in increased expression of MMP13 protein]] (PMID 37497868)
- SRT1720 inhibits the reaction [Cisplatin results in increased expression of MMP13 protein] (PMID 37497868)
- [Cisplatin co-treated with jinfukang] results in increased expression of MMP15 mRNA (PMID 27392435)
- [Cisplatin co-treated with jinfukang] results in decreased expression of MMP2 mRNA (PMID 27392435)
- [Cisplatin co-treated with Paclitaxel] results in increased expression of MMP2 mRNA (PMID 20705681)
- Cisplatin promotes the reaction [SC-66 compound results in decreased expression of MMP2 protein] (PMID 34687144)
- [Glycyrrhizic Acid co-treated with Cisplatin] results in decreased expression of MMP2 mRNA (PMID 37659683)
- [NEAT1 protein affects the susceptibility to Cisplatin] which affects the expression of MMP2 protein (PMID 30291867)
- N-(oxo-5,6-dihydrophenanthridin-2-yl)-N,N-dimethylacetamide hydrochloride promotes the reaction [Cisplatin results in decreased activity of MMP2 protein] (PMID 31303961)
- SC-66 compound promotes the reaction [Cisplatin results in decreased expression of MMP2 protein] (PMID 34687144)
- [Cisplatin co-treated with jinfukang] results in decreased expression of MMP24 mRNA (PMID 27392435)
- [Cisplatin co-treated with jinfukang] results in decreased expression of MMP25 mRNA (PMID 27392435)
- [Cisplatin co-treated with jinfukang] results in increased expression of MMP28 mRNA (PMID 27392435)
- [Cisplatin co-treated with Paclitaxel] results in increased expression of MMP3 mRNA (PMID 20705681)
- MMP3 promoter polymorphism affects the susceptibility to [Fluorouracil co-treated with Cisplatin] (PMID 15102660)
- [Cisplatin co-treated with Paclitaxel] results in increased expression of MMP9 mRNA (PMID 20705681)
- [Glycyrrhizic Acid co-treated with Cisplatin] results in decreased expression of MMP9 mRNA (PMID 37659683)
- [NEAT1 protein affects the susceptibility to Cisplatin] which affects the expression of MMP9 protein (PMID 30291867)
- Ropivacaine promotes the reaction [Cisplatin results in decreased expression of MMP9 protein] (PMID 39053794)
- [Ropivacaine results in increased susceptibility to Cisplatin] which results in decreased expression of MMP9 protein (PMID 39053794)
- [Cisplatin co-treated with jinfukang] results in decreased expression of MN1 mRNA (PMID 27392435)
- [Cisplatin co-treated with jinfukang] results in increased expression of MNX1 mRNA (PMID 27392435)
- [Cisplatin co-treated with jinfukang] results in increased expression of MNX1-AS1 mRNA (PMID 27392435)
- [Cisplatin co-treated with jinfukang] results in decreased expression of MOB3B mRNA (PMID 27392435)
- [Cisplatin co-treated with jinfukang] results in increased expression of MOB3C mRNA (PMID 27392435)
- [Cisplatin co-treated with jinfukang] results in increased expression of MOCOS mRNA (PMID 27392435)
- [Cisplatin co-treated with jinfukang] results in increased expression of MOCS2 mRNA (PMID 27392435)
- [Cisplatin co-treated with jinfukang] results in decreased expression of MORC2-AS1 mRNA (PMID 27392435)
- [Cisplatin co-treated with jinfukang] results in increased expression of MORC4 mRNA (PMID 27392435)
- [Cisplatin co-treated with jinfukang] results in increased expression of MORN4 mRNA (PMID 27392435)
- [Cisplatin co-treated with Quercetin] results in increased expression of MOS mRNA (PMID 27514524)
- [Cisplatin co-treated with jinfukang] results in increased expression of MOSPD3 mRNA (PMID 27392435)
- [Cisplatin co-treated with jinfukang] results in increased expression of MOV10 mRNA (PMID 27392435)
- [Cisplatin co-treated with jinfukang] results in decreased expression of MOXD1 mRNA (PMID 27392435)
- [Cisplatin co-treated with jinfukang] results in decreased expression of MPDZ mRNA (PMID 27392435)
- Cisplatin analog binds to and affects the activity of MPG protein (PMID 10891085)
- [Cisplatin co-treated with jinfukang] results in increased expression of MPG mRNA (PMID 27392435)
- [Cisplatin co-treated with jinfukang] results in decreased expression of MPHOSPH6 mRNA (PMID 27392435)
- [Cisplatin co-treated with jinfukang] results in increased expression of MPI mRNA (PMID 27392435)
- [Cisplatin co-treated with jinfukang] results in decreased expression of MPIG6B mRNA (PMID 27392435)
- MPO gene polymorphism affects the susceptibility to Cisplatin (PMID 16785472)
- [Cisplatin co-treated with jinfukang] results in decreased expression of MPP1 mRNA (PMID 27392435)
- MPP2 protein affects the susceptibility to Cisplatin (PMID 16217747)
- MPP2 results in decreased susceptibility to Cisplatin (PMID 21652733)
- [Cisplatin co-treated with jinfukang] results in increased expression of MPPE1 mRNA (PMID 27392435)
- [Cisplatin co-treated with jinfukang] results in increased expression of MPST mRNA (PMID 27392435)
- [Cisplatin co-treated with jinfukang] results in increased expression of MPV17L2 mRNA (PMID 27392435)
- [Cisplatin co-treated with jinfukang] results in decreased expression of MPZL3 mRNA (PMID 27392435)
- [Cisplatin co-treated with jinfukang] results in increased expression of MR1 mRNA (PMID 27392435)
- [Cisplatin results in decreased susceptibility to Cisplatin] which results in increased expression of MRE11A mRNA (PMID 30871063)
- [Cisplatin co-treated with jinfukang] results in increased expression of MRI1 mRNA (PMID 27392435)
- [Cisplatin co-treated with jinfukang] results in increased expression of MRM1 mRNA (PMID 27392435)
- [Cisplatin co-treated with jinfukang] results in increased expression of MRNIP mRNA (PMID 27392435)
- MRPS27 affects the susceptibility to Cisplatin (PMID 15756446)
- [Cisplatin co-treated with jinfukang] results in decreased expression of MRTFA mRNA (PMID 27392435)
- [Cisplatin co-treated with jinfukang] results in decreased expression of MSANTD3-TMEFF1 mRNA (PMID 27392435)
- [Estradiol results in increased expression of MSH2 mRNA] which results in increased susceptibility to Cisplatin (PMID 28323900)
- MSH2 protein promotes the reaction [Cisplatin results in increased phosphorylation of TP53 protein] (PMID 21285353)
- MSH2 protein results in increased susceptibility to Cisplatin (PMID 21285353)
- sodium arsenite inhibits the reaction [Cisplatin results in decreased expression of MSH2 protein] (PMID 21696631)
- MSH3 protein results in decreased susceptibility to Cisplatin (PMID 21285347)
- MSH6 protein affects the susceptibility to Cisplatin (PMID 39168426)
- [Cisplatin co-treated with jinfukang] results in decreased expression of MSI1 mRNA (PMID 27392435)
- [Cisplatin co-treated with jinfukang] results in decreased expression of MSRA mRNA (PMID 27392435)
- [Cisplatin co-treated with jinfukang] results in decreased expression of MSRB3 mRNA (PMID 27392435)
- [Cisplatin co-treated with jinfukang] results in increased expression of MST1P2 mRNA (PMID 27392435)
- MST1P2 mRNA affects the susceptibility to Cisplatin (PMID 32052927)
- [Cisplatin co-treated with jinfukang] results in increased expression of MT1F mRNA (PMID 27392435)
- MT1F protein affects the susceptibility to Cisplatin (PMID 16217747)
- MT1G protein results in decreased susceptibility to Cisplatin (PMID 22639083)
- propargylglycine inhibits the reaction [MT1G protein results in decreased susceptibility to Cisplatin] (PMID 22639083)
- [STK17A protein results in decreased expression of MT1H mRNA] which results in increased susceptibility to Cisplatin (PMID 21489989)
- [STK17A protein results in decreased expression of MT1M mRNA] which results in increased susceptibility to Cisplatin (PMID 21489989)
- [Cisplatin co-treated with jinfukang] results in increased expression of MT1X mRNA (PMID 27392435)
- MT1X protein results in decreased susceptibility to Cisplatin (PMID 22639083)
- MT1X results in decreased susceptibility to Cisplatin (PMID 23251525)
- propargylglycine inhibits the reaction [MT1X protein results in decreased susceptibility to Cisplatin] (PMID 22639083)
- [STK17A protein results in decreased expression of MT1X mRNA] which results in increased susceptibility to Cisplatin (PMID 21489989)
- MT2A protein affects the susceptibility to Cisplatin (PMID 2116401)
- MT2A protein results in decreased susceptibility to Cisplatin (PMID 16394183)
- [XAF1 protein results in increased susceptibility to Cisplatin] which results in decreased expression of MT2A protein (PMID 28507149)
- [Cisplatin results in decreased susceptibility to Cisplatin] which results in increased expression of MT3 mRNA (PMID 30871063)
- Folic Acid affects the reaction [Cisplatin affects the expression of MT3 mRNA] (PMID 16898872)
- [Cisplatin co-treated with jinfukang] results in increased expression of MTA2 mRNA (PMID 27392435)
- [Cisplatin co-treated with jinfukang] results in decreased expression of MTCL1 mRNA (PMID 27392435)
- [Cisplatin co-treated with jinfukang] results in increased expression of MTCL2 mRNA (PMID 27392435)
- [Cisplatin co-treated with jinfukang] results in decreased expression of MTCL3 mRNA (PMID 27392435)
- [Cisplatin results in decreased susceptibility to Cisplatin] which results in increased expression of MTF1 mRNA (PMID 30871063)
- [Cisplatin results in decreased susceptibility to Cisplatin] which results in increased expression of MTHFD2 mRNA (PMID 30871063)
- [Cisplatin co-treated with jinfukang] results in increased expression of MTIF3 mRNA (PMID 27392435)
- [Cisplatin co-treated with jinfukang] results in increased expression of MTMR4 mRNA (PMID 27392435)
- [Cisplatin co-treated with jinfukang] results in decreased expression of MTMR6 mRNA (PMID 27392435)
- [Cisplatin co-treated with jinfukang] results in increased expression of MTMR9LP mRNA (PMID 27392435)
- [Cisplatin co-treated with jinfukang] results in increased expression of MTNAP1 mRNA (PMID 27392435)
- 3-methyladenine inhibits the reaction [Cisplatin results in decreased phosphorylation of MTOR protein] (PMID 37700640)
- Cisplatin affects the reaction [Melatonin results in increased phosphorylation of MTOR protein] (PMID 24799992)
- Cisplatin promotes the reaction [temsirolimus inhibits the reaction [MTOR protein results in increased phosphorylation of RPS6 protein]] (PMID 21358348)
- [Cisplatin results in increased phosphorylation of TP63 protein alternative form] which results in decreased expression of MTOR protein (PMID 21191146)
- [cordycepin co-treated with Cisplatin] results in decreased phosphorylation of MTOR protein (PMID 33520990)
- PRMT1 protein affects the reaction [Cisplatin results in decreased phosphorylation of MTOR protein] (PMID 37700640)
- Sirolimus promotes the reaction [Cisplatin results in decreased phosphorylation of MTOR protein] (PMID 18058806)
- Topotecan inhibits the reaction [Cisplatin results in increased phosphorylation of MTOR protein] (PMID 20935474)
- [Cisplatin co-treated with jinfukang] results in increased expression of MTR mRNA (PMID 27392435)
- [Cisplatin co-treated with jinfukang] results in increased expression of MTURN mRNA (PMID 27392435)
- [Cisplatin co-treated with jinfukang] results in increased expression of MTUS1 mRNA (PMID 27392435)
- MUC16 results in decreased susceptibility to Cisplatin (PMID 29552305)
- [Paclitaxel co-treated with Cisplatin] results in decreased expression of MUC16 protein (PMID 8751544)
- [Cisplatin results in decreased susceptibility to Cisplatin] which results in increased expression of MUS81 mRNA (PMID 30871063)
- [Cisplatin co-treated with jinfukang] results in increased expression of MUSTN1 mRNA (PMID 27392435)
- [Cisplatin co-treated with jinfukang] results in increased expression of MUTYH mRNA (PMID 27392435)
- [Cisplatin co-treated with jinfukang] results in increased expression of MVD mRNA (PMID 27392435)
- [[Chlorpyrifos co-treated with decamethrin co-treated with polymarcine co-treated with Glyphosate] results in decreased susceptibility to Cisplatin] which results in increased expression of MVP mRNA (PMID 32800223)
- [Cisplatin co-treated with jinfukang] results in increased expression of MVP mRNA (PMID 27392435)
- [Cisplatin co-treated with jinfukang] results in increased expression of MXD4 mRNA (PMID 27392435)
- [Cisplatin co-treated with jinfukang] results in increased expression of MXI1 mRNA (PMID 27392435)
- [Cisplatin co-treated with jinfukang] results in decreased expression of MYBL1 mRNA (PMID 27392435)
- Acetylcysteine inhibits the reaction [[Arsenic Trioxide co-treated with Cisplatin] results in decreased expression of MYC protein] (PMID 29944906)
- [Arsenic Trioxide co-treated with Cisplatin] results in decreased expression of MYC mRNA (PMID 29944906)
- [Arsenic Trioxide co-treated with Cisplatin] results in decreased expression of MYC protein (PMID 29944906)
- [Cisplatin co-treated with jinfukang] results in decreased expression of MYC mRNA (PMID 27392435)
- [Cisplatin co-treated with Paclitaxel] results in decreased expression of MYC mRNA (PMID 20705681)
- Cisplatin promotes the reaction [jinfukang results in decreased expression of MYC mRNA] (PMID 27392435)
- jinfukang promotes the reaction [Cisplatin results in decreased expression of MYC mRNA] (PMID 27392435)
- MYC protein inhibits the reaction [Cisplatin results in increased abundance of Reactive Oxygen Species] (PMID 17628013)
- MYC protein results in decreased susceptibility to Cisplatin (PMID 17628013, 21447800)
- MYC protein results in increased susceptibility to Cisplatin (PMID 21324178)
- Cisplatin inhibits the reaction [Piroxicam results in decreased expression of MYCBP mRNA] (PMID 21858171)
- [Cisplatin co-treated with jinfukang] results in increased expression of MYCBPAP mRNA (PMID 27392435)
- [Cisplatin results in decreased susceptibility to Cisplatin] which results in increased expression of MYCN mRNA (PMID 30871063)
- [Cisplatin co-treated with jinfukang] results in decreased expression of MYEF2 mRNA (PMID 27392435)
- [Cisplatin co-treated with jinfukang] results in increased expression of MYEOV mRNA (PMID 27392435)
- [Cisplatin results in decreased susceptibility to Cisplatin] which results in increased expression of MYH10 mRNA (PMID 30871063)
- [Cisplatin co-treated with jinfukang] results in decreased expression of MYH9 mRNA (PMID 27392435)
- [Cisplatin results in decreased susceptibility to Cisplatin] which results in increased expression of MYH9 mRNA (PMID 30871063)
- [Cisplatin co-treated with jinfukang] results in decreased expression of MYL6 mRNA (PMID 27392435)
- [Cisplatin co-treated with jinfukang] results in increased expression of MYLK mRNA (PMID 27392435)
- [Cisplatin results in decreased susceptibility to Cisplatin] which results in increased expression of MYLK mRNA (PMID 30871063)
- [Cisplatin co-treated with jinfukang] results in decreased expression of MYO10 mRNA (PMID 27392435)
- [Cisplatin results in decreased susceptibility to Cisplatin] which results in increased expression of MYO10 mRNA (PMID 30871063)
- Cisplatin promotes the reaction [jinfukang results in increased expression of MYO18A mRNA] (PMID 27392435)
- [Cisplatin results in decreased susceptibility to Cisplatin] which results in increased expression of MYO18A mRNA (PMID 30871063)
- jinfukang promotes the reaction [Cisplatin results in increased expression of MYO18A mRNA] (PMID 27392435)
- [Cisplatin results in decreased susceptibility to Cisplatin] which results in increased expression of MYO1B mRNA (PMID 30871063)
- [Cisplatin co-treated with jinfukang] results in decreased expression of MYO1D mRNA (PMID 27392435)
- [Cisplatin co-treated with jinfukang] results in decreased expression of MYO5B mRNA (PMID 27392435)
- [Cisplatin co-treated with jinfukang] results in increased expression of MYO6 mRNA (PMID 27392435)
- [Cisplatin co-treated with jinfukang] results in increased expression of MYO7A mRNA (PMID 27392435)
- [Cisplatin co-treated with jinfukang] results in decreased expression of MYOCD mRNA (PMID 27392435)
- [Cisplatin co-treated with jinfukang] results in decreased expression of MYPN mRNA (PMID 27392435)
- [Cisplatin co-treated with jinfukang] results in increased expression of MYPOP mRNA (PMID 27392435)
- [Cisplatin co-treated with jinfukang] results in increased expression of MYRF mRNA (PMID 27392435)
- MYRF protein affects the susceptibility to Cisplatin (PMID 16217747)
- [Cisplatin co-treated with jinfukang] results in decreased expression of N4BP2L1 mRNA (PMID 27392435)
- [Cisplatin co-treated with jinfukang] results in increased expression of N4BP2L2-IT2 mRNA (PMID 27392435)
- [Cisplatin co-treated with jinfukang] results in decreased expression of NAA15 mRNA (PMID 27392435)
- [Cisplatin co-treated with jinfukang] results in increased expression of NAA80 mRNA (PMID 27392435)
- NAB1 protein affects the susceptibility to Cisplatin (PMID 16217747)
- [Cisplatin co-treated with jinfukang] results in decreased expression of NAB2 mRNA (PMID 27392435)
- 3-methyladenosine affects the reaction [NACC1 affects the susceptibility to Cisplatin] (PMID 21743489)
- Chloroquine affects the reaction [NACC1 affects the susceptibility to Cisplatin] (PMID 21743489)
- NACC1 affects the susceptibility to Cisplatin (PMID 21743489)
- [Cisplatin co-treated with jinfukang] results in increased expression of NADSYN1 mRNA (PMID 27392435)
- [Cisplatin co-treated with jinfukang] results in increased expression of NAGA mRNA (PMID 27392435)
- [Cisplatin co-treated with jinfukang] results in increased expression of NAGPA mRNA (PMID 27392435)
- NAIP protein results in decreased susceptibility to Cisplatin (PMID 11911975, 14654915)
- [Cisplatin co-treated with jinfukang] results in decreased expression of NALCN mRNA (PMID 27392435)
- [Cisplatin co-treated with Paclitaxel] results in increased expression of NAMPT mRNA (PMID 20705681)
- NAMPT protein affects the susceptibility to Cisplatin (PMID 34656559)
- [Cisplatin co-treated with Paclitaxel] results in increased expression of NANOG mRNA (PMID 20705681)
- [Cisplatin co-treated with Paclitaxel] results in increased expression of NANOG protein (PMID 20705681)
- [Cisplatin results in decreased susceptibility to Cisplatin] which results in increased expression of NANOG mRNA (PMID 21342274, 30871063)
- [Cisplatin results in decreased susceptibility to Cisplatin] which results in increased expression of NANOG protein (PMID 21342274)
- [NEAT1 protein affects the susceptibility to Cisplatin] which affects the expression of NANOG protein (PMID 30291867)
- [Cisplatin co-treated with jinfukang] results in increased expression of NANOS1 mRNA (PMID 27392435)
- [Cisplatin co-treated with jinfukang] results in increased expression of NANP mRNA (PMID 27392435)
- [Cisplatin co-treated with jinfukang] results in decreased expression of NAP1L3 mRNA (PMID 27392435)
- [Cisplatin co-treated with jinfukang] results in decreased expression of NAPA-AS1 mRNA (PMID 27392435)
- [Cisplatin co-treated with jinfukang] results in increased expression of NAPSA mRNA (PMID 27392435)
- [Cisplatin co-treated with jinfukang] results in increased expression of NARF mRNA (PMID 27392435)
- [Cisplatin co-treated with jinfukang] results in decreased expression of NAV1 mRNA (PMID 27392435)
- [Cisplatin co-treated with jinfukang] results in decreased expression of NAV2 mRNA (PMID 27392435)
- [Cisplatin co-treated with jinfukang] results in decreased expression of NAV3 mRNA (PMID 27392435)
- [Cisplatin co-treated with jinfukang] results in decreased expression of NBAS mRNA (PMID 27392435)
- [Cisplatin co-treated with jinfukang] results in decreased expression of NBEA mRNA (PMID 27392435)
- [Cisplatin co-treated with jinfukang] results in decreased expression of NBEAL1 mRNA (PMID 27392435)
- [Cisplatin co-treated with jinfukang] results in increased expression of NBEAL2 mRNA (PMID 27392435)
- [Cisplatin co-treated with jinfukang] results in increased expression of NBEAP1 mRNA (PMID 27392435)
- [Cisplatin co-treated with jinfukang] results in increased expression of NBL1 mRNA (PMID 27392435)
- [Cisplatin results in decreased susceptibility to Cisplatin] which results in increased expression of NBN mRNA (PMID 30871063)
- [Cisplatin co-treated with jinfukang] results in increased expression of NBPF1 mRNA (PMID 27392435)
- [Cisplatin co-treated with jinfukang] results in increased expression of NBPF3 mRNA (PMID 27392435)
- Cisplatin inhibits the reaction [Piroxicam results in decreased expression of NBR1 mRNA] (PMID 21858171)
